EC 3.4.24.85: S2P endopeptidase (BRENDA) (part 2 of 2)

Danyukova, T.; Schoeneck, K.; Pohl, S. Site-1 and site-2 proteases A team of two in regulated proteolysis (2022), Biochim. Biophys. Acta Mol. Cell Res., 1869, 119138.
Organisms: Homo sapiens, Mus musculus
Protein: MBTPS2 (O43462) [Homo sapiens]; Mbtps2 (Q8CHX6) [Mus musculus]
Substrates and products: ATF6alpha + H2O -> ? [Homo sapiens]; ATF6beta + H2O -> ? [Homo sapiens]; BBF2H7 + H2O -> ? [Mus musculus]; OASISa + H2O -> ? [Mus musculus]; SREBP1 + H2O -> ? [Homo sapiens]; SREBP2 + H2O -> ? [Homo sapiens]
Function: malfunction (defects in MBTPS2 most severely affect the tissues with high rates of protein synthesis, such as skin, cartilage or bone) [Homo sapiens, Mus musculus]
Localisation: membrane (intramembrane enzyme, highly hydrophobic protein with multiple transmembrane domains) [Homo sapiens, Mus musculus]
Names used: MBTPS2 [Homo sapiens, Mus musculus]; S2P [Homo sapiens, Mus musculus]; site-2 protease [Homo sapiens, Mus musculus]

Miyake, T.; Hizukuri, Y.; Akiyama, Y. Involvement of a membrane-bound amphiphilic helix in substrate discrimination and binding by an Escherichia coli S2P peptidase RseP (2020), Front. Microbiol., 11, 607381.
Organisms: Escherichia coli, Escherichia coli K12
Protein: rseP (P0AEH1) [Escherichia coli, Escherichia coli K12]
Natural substrates and products: RseA + H2O -> ? (the enzyme is involved in the regulation of an extracytoplasmic stress response through the cleavage of membrane-spanning anti-stress-response transcription factor (anti-sigmaE) protein RseA. Extracytoplasmic stresses trigger a sequential cleavage of RseA, in which first DegS cleaves off its periplasmic domain, and RseP catalyzes the second cleavage of RseA. The two tandem-arranged periplasmic PDZ (PDZ tandem) domains of RseP serve as a size-exclusion filter which prevents the access of an intact RseA into the active site of RseP IMP domain. A periplasmic region of RseP, located downstream of the PDZ tandem domain, contains a segment (named H1) that acts as an adaptor required for proper arrangement of the PDZ tandem domain to perform its filter function and for substrate positioning for its efficient cleavage) [Escherichia coli, Escherichia coli K12]
Substrates and products: RseA + H2O -> ? [Escherichia coli, Escherichia coli K12]
Function: physiological function (the enzyme is involved in the regulation of an extracytoplasmic stress response through the cleavage of membrane-spanning anti-stress-response transcription factor (anti-sigmaE) protein RseA) [Escherichia coli]
Localisation: membrane (membrane-bound) [Escherichia coli]
Names used: RseP [Escherichia coli]

Ciesielska, M.; Adamiec, M.; Lucinski, R. S2P2-the chloroplast-located intramembrane protease and its impact on the stoichiometry and functioning of the photosynthetic apparatus of A. thaliana (2024), Front. Plant Sci., 15, 1372318.
Organisms: Arabidopsis thaliana
Protein: S2P (F4JUU5)
Metals and ions: Zn2+ (zinc-containing enzyme)
Function: malfunction (lack of S2P2 in Arabidopsis thaliana chloroplasts leads to a significant decrease in the level of photosystem I and photosystem II core proteins: PsaB, PsbA, PsbD, and PsbC, as well as polypeptides building both the main lightharvesting antenna (LHC II), Lhcb1 and Lhcb2, as well as Lhcb4 and Lhcb5 polypeptides, constituting elements of the minor, peripheral antenna system); physiological function (S2P2 protease is a thylakoid protein that plays an important role in the proper functioning of Arabidopsis thaliana chloroplasts, especially in high-light intensity conditions)
Localisation: chloroplast (intramembrane enzyme); thylakoid (intramembrane enzyme)
Names used: S2P2

Lin, S.; Li, S.; Ouyang, T.; Chen, G. Site-2 protease Slr1821 regulates carbon/nitrogen homeostasis during ammonium stress acclimation in Cyanobacterium synechocystis sp. PCC 6803 (2023), Int. J. Mol. Sci., 24, 6606.
Organisms: Synechocystis sp. PCC 6803
Protein: slr1821 (P73714)
Function: malfunction (knockout of slr1821 resulted in defective photosynthesis, compromised translational and transcriptional machinery and redirection of carbon flux. Knockout of slr1821 results in extensive repression in 35% genes of oxidative phosphorylation upon NH4+ stress, including subunits for NADH dehydrogenase, cytochrome c oxidase and ATP synthase thus rendering the defective electron transfer and oxidative phosphorylation to provide energy for cellular processes); physiological function (site-2 protease Slr1821 regulates carbon/nitrogen homeostasis during ammonium stress acclimation in Cyanobacterium synechocystis sp. PCC 6803. Proper expression of 60% and 67% of the NH4+ activated and repressed genes, respectively, are Slr1821-dependent since they are abolished or reversed in DELTAslr1821)
Names used: Slr1821

Yokoyama, T.; Niinae, T.; Tsumagari, K.; Imami, K.; Ishihama, Y.; Hizukuri, Y.; Akiyama, Y. The Escherichia coli S2P intramembrane protease RseP regulates ferric citrate uptake by cleaving the sigma factor regulator FecR (2021), J. Biol. Chem., 296, 100673.
Organisms: Escherichia coli, Escherichia coli K12
Protein: rseP (P0AEH1) [Escherichia coli, Escherichia coli K12]
Natural substrates and products: FecR + H2O -> ? (RseP regulates ferric citrate uptake by cleaving the sigma factor regulator FecR) [Escherichia coli, Escherichia coli K12]
Substrates and products: FecR + H2O -> ? [Escherichia coli, Escherichia coli K12]
Function: physiological function (RseP regulates ferric citrate uptake by cleaving the sigma factor regulator FecR) [Escherichia coli]
Localisation: membrane (intramembrane protease) [Escherichia coli]
Names used: RseP [Escherichia coli]

Kristensen, S.S.; Oftedal, T.F.; Rhr, A.K.; Eijsink, V.G.H.; Mathiesen, G.; Diep, D.B. The extracellular domain of site-2-metalloprotease RseP is important for sensitivity to bacteriocin EntK1 (2022), J. Biol. Chem., 298, 102593.
Organisms: Enterococcus faecium
Protein: A0A7Y6QE83
Function: evolution (RseP is highly conserved in both enterocin K1-sensitive and enterocin K1-insensitive bacteria)
Variants: N359A (mutation results in complete resistance to EntK1, and the binding of the bacteriocin is abolished)
Cloning: heterologous expression of RseP renders insensitive Lactiplantibacillus plantarum sensitive to EntK1
Names used: RseP

Imaizumi, Y.; Takanuki, K.; Miyake, T.; Takemoto, M.; Hirata, K.; Hirose, M.; Oi, R.; Kobayashi, T.; Miyoshi, K.; Aruga, R.; Yokoyama, T.; Katagiri, S.; Matsuura, H.; Iwasaki, K.; Kato, T.; Kaneko, M.K.; Kato, Y.; Tajiri, M.; Akashi, S.; Nureki, O.; Hizukuri, Y.; Akiyama, Y.; Nogi, T. Mechanistic insights into intramembrane proteolysis by E. coli site-2 protease homolog RseP (2022), Sci. Adv., 8, eabp9011.
Organisms: Escherichia coli, Escherichia coli K12
Protein: rseP (P0AEH1) [Escherichia coli, Escherichia coli K12]
Function: mechanistic insights into intramembrane proteolysis by site-2 protease homolog RseP [Escherichia coli]
Localisation: membrane (intramembrane enzyme) [Escherichia coli]
Crystal structure: crystal structures of inhibitor-bound forms of bacterial site-2 proteases including Escherichia coli RseP [Escherichia coli]
Names used: RseP [Escherichia coli]